Pathway: putrescine degradation
Organism: Mesocricetus auratus (Golden hamster)

Class: Amine and polyamine degradation

Sub-pathway: N-acetylputrescine from putrescine
Step 1 of 1: Diamine acetyltransferase 1, gene SAT1, UniProt Q01612, EC 2.3.1.57
  an alkane-alpha,omega-diamine + acetyl-CoA => an N-acetylalkane-alpha,omega-diamine + CoA + H(+) [RHEA:11116]
  spermidine + acetyl-CoA => N(1)-acetylspermidine + CoA + H(+) [RHEA:28150]
  spermine + acetyl-CoA => N(1)-acetylspermine + CoA + H(+) [RHEA:33099]
  Location: Cytoplasm, cytosol
  Evidence for the pathway: by similarity
